# Pak2
Organism: Mus musculus
Protein name: Serine/threonine-protein kinase PAK 2

Ligands in cell-cell communication lists:
1. Rac1 (Ras-related C3 botulinum toxin substrate 1): listed by Ding 2016
2. Rac2 (Ras-related C3 botulinum toxin substrate 2): listed by Ding 2016